ZNF620: pathway-derived functional interactions
Reactome functional interaction network. Organism: Homo sapiens.

ZNF620 is acted on by [expression control] JUN.